Pantothenate and CoA Biosynthesis in Pseudomonas putida
Subsystem of Taffi2014 - Extension of metabolic reconstruction of Pseudomonas putida KT2440 with aerobic pathway of PCBs degradation (BioModels MODEL1407250000), a genome-scale metabolic model of Pseudomonas putida. It holds 13 reactions and 14 genes.

1. acetolactate synthase, EC 4.1.3.18
   H+ + 2 Pyruvate => (S)-2-Acetolactate + CO2  (cytoplasm)
   Genes: PP_4679 and PP_4680

2. dihydroxy-acid dehydratase (2,3-dihydroxy-3-methylbutanoate), EC 4.2.1.9
   (R)-2,3-Dihydroxy-3-methylbutanoate => 3-Methyl-2-oxobutanoate + H2O  (cytoplasm)
   Genes: PP_5128
   Evidence: PMID 12534463

3. 3-methyl-2-oxobutanoate hydroxymethyltransferase, EC 2.1.2.11
   3-Methyl-2-oxobutanoate + H2O + 5,10-Methylenetetrahydrofolate => 2-Dehydropantoate + 5,6,7,8-Tetrahydrofolate  (cytoplasm)
   Genes: PP_4699
   Evidence: PMID 12534463

4. 2-dehydropantoate 2-reductase, EC 1.1.1.169
   2-Dehydropantoate + H+ + NADPH => NADP+ + (R)-Pantoate  (cytoplasm)
   Genes: (PP_2998) or (PP_2325) or (PP_1351)
   Evidence: PMID 12534463

5. pantothenate synthase, EC 6.3.2.1
   beta-Alanine + ATP + (R)-Pantoate => AMP + H+ + (R)-Pantothenate + Diphosphate  (cytoplasm)
   Genes: PP_4700
   Evidence: PMID 12534463

6. pantothenate kinase, EC 2.7.1.33
   ATP + (R)-Pantothenate => D-4'-Phosphopantothenate + ADP + H+  (cytoplasm)
   Genes: PP_0438
   Evidence: PMID 12534463

7. phosphopantothenate-cysteine ligase, EC 6.3.2.5
   D-4'-Phosphopantothenate + CTP + L-Cysteine => N-((R)-4-Phosphopantothenoyl)-L-cysteine + CDP + H+ + Phosphate  (cytoplasm)
   Genes: PP_5285
   Evidence: PMID 12534463

8. phosphopantothenoylcysteine decarboxylase, EC 4.1.1.36
   N-((R)-4-Phosphopantothenoyl)-L-cysteine + H+ => CO2 + Pantetheine 4'-phosphate  (cytoplasm)
   Genes: PP_5285
   Evidence: PMID 12534463

9. pantetheine-phosphate adenylyltransferase, EC 2.7.7.3
   ATP + H+ + Pantetheine 4'-phosphate <=> Dephospho-CoA + Diphosphate  (cytoplasm)
   Genes: PP_5123
   Evidence: PMID 12534463

10. dephospho-CoA kinase, EC 2.7.1.24
   ATP + Dephospho-CoA => ADP + CoA + H+  (cytoplasm)
   Genes: PP_0631
   Evidence: PMID 12534463

11. dihydropyrimidinase (5,6-dihydrouracil), EC 3.5.2.2
   5,6-dihydrouracil + H2O => N-Carbamoyl-beta-alanine + H+  (cytoplasm)
   Evidence: PMID 12534463

12. b-ureidopropionase, EC 3.5.1.6
   N-Carbamoyl-beta-alanine + H2O + 2 H+ => beta-Alanine + CO2 + Ammonium  (cytoplasm)
   Genes: PP_0614
   Evidence: PMID 12534463

13. dihydrouracil dehydrogenase (NADP), EC 1.3.1.2
   5,6-dihydrouracil + NADP+ <=> H+ + NADPH + Uracil  (cytoplasm)
   Genes: PP_4038
   Evidence: PMID 12534463